Rora: innate immunity interactions
Curated in InnateDB. Organism: Mus musculus.

Stat3 physically associates with Rora gene (physical association; Rora DNA). chromatin immunoprecipitation array, T-helper 17 cell, spleen, PMID 20493732